P2RY11: pathway-derived functional interactions
Reactome functional interaction network. Organism: Homo sapiens.

P2RY11 is acted on by [catalysis, same complex, shared input] GNAS, GNB1, GNG2.
P2RY11 is acted on by [catalysis, shared input] ADORA2B, CYSLTR1, CYSLTR2.
P2RY11 is acted on by [expression control] NFKB1, STAT3.
P2RY11 is functionally linked, without direction, to [same complex, shared input] GNA11, GNA14, GNA15, GNAQ.